Mrpl33 (MGI:MGI:2137225)
Organism: Mus musculus
Type: Gene Ontology causal activity model

Other statements:
- Mrpl33 (located in mitochondrion (part of brain)) [high throughput direct assay: PMID 14651853]
- Mrpl33 (located in mitochondrion (part of heart)) [high throughput direct assay: PMID 14651853]
- Mrpl33 (located in mitochondrion (part of liver)) [high throughput direct assay: PMID 14651853]
- Mrpl33 (located in mitochondrion (part of metanephros)) [high throughput direct assay: PMID 14651853]
- Mrpl33 (located in mitochondrion) [high throughput direct assay: PMID 18614015]